vitamin K
Type: small molecule
Organism: Homo sapiens
Identifier: CHEBI:28384

Targets:
vitamin K (small molecule) up-regulates the quantity of Reduced Vitamin K (small molecule) as its precursor. PMID 31226734